Ubiquinone and other terpenoid-quinone biosynthesis (pathway)

ModelSEED model template for microbial. Each reaction is followed by the functional roles that bring it into a model.

Chorismate => Pyruvate + 4-Hydroxybenzoate (rxn00966; conditional)
  requires: Chorismate--pyruvate lyase (EC 4.1.3.40) OR chorismate lyase (EC 4.1.3.40)
UDP-glucose + 4-Hydroxybenzoate <=> UDP + H+ + 4-(beta-D-Glucosyloxy)benzoate (rxn00967; conditional)
O2 + p-hydroxyphenylpyruvate <=> CO2 + Homogentisate (rxn01827; conditional)
  requires: 4-hydroxyphenylpyruvate dioxygenase (EC 1.13.11.27)
H+ + Homogentisate + Phytyl diphosphate <=> CO2 + PPi + 2-Methyl-6-phytylquinol (rxn07331; conditional)
S-Adenosyl-L-methionine + 2-Methyl-6-phytylquinol <=> S-Adenosyl-homocysteine + H+ + 2,3-Dimethyl-5-phytylquinol (rxn07332; conditional)
2,3-Dimethyl-5-phytylquinol <=> gamma-Tocopherol (rxn07333; conditional)
S-Adenosyl-L-methionine + gamma-Tocopherol <=> S-Adenosyl-homocysteine + H+ + Vitamin E (rxn05004; conditional)
NAD + HPL <=> NADH + H+ + p-hydroxyphenylpyruvate (rxn02392; conditional)
  requires: (R)-4-hydroxyphenyllactate dehydrogenase (EC 1.1.1.222) OR hydroxyphenylpyruvate reductase (EC 1.1.1.237)
HPL <=> H2O + 4-Coumarate (rxn13400; conditional)
S-Adenosyl-L-methionine + 3-Hexaprenyl-4,5-dihydroxybenzoate <=> S-Adenosyl-homocysteine + H+ + 3-Hexaprenyl-4-hydroxy-5-methoxybenzoate (rxn03224; conditional)
H+ + 3-Hexaprenyl-4-hydroxy-5-methoxybenzoate <=> CO2 + 2-Hexaprenyl-6-methoxyphenol (rxn04680; gapfilling)
O2 + 2-Hexaprenyl-6-methoxyphenol <=> H2O + 2-Hexaprenyl-6-methoxy-1,4-benzoquinone (rxn03390; conditional)
S-Adenosyl-L-methionine + 2-Hexaprenyl-6-methoxy-1,4-benzoquinone <=> S-Adenosyl-homocysteine + H+ + 2-Hexaprenyl-3-methyl-6-methoxy-1,4-benzoquinone (rxn03391; conditional)
NADPH + O2 + 2-Hexaprenyl-3-methyl-6-methoxy-1,4-benzoquinone <=> H2O + NADP + 2-Hexaprenyl-3-methyl-5-hydroxy-6-methoxy-1,4-benzoquinone (rxn03392; conditional)
S-Adenosyl-L-methionine + 2-Octaprenyl-6-methoxy-1,4-benzoquinone => S-Adenosyl-homocysteine + H+ + 2-Octaprenyl-3-methyl-6-methoxy-1,4-benzoquinone (rxn03397; conditional)
  requires: Ubiquinone/menaquinone biosynthesis methyltransferase UbiE (EC 2.1.1.-)
NADPH + O2 + H+ + 2-Octaprenyl-3-methyl-6-methoxy-1,4-benzoquinone => H2O + NADP + 2-Octaprenyl-3-methyl-5-hydroxy-6-methoxy-1,4-benzoquinone (rxn04139; conditional)
  requires: 2-octaprenyl-3-methyl-6-methoxy-1,4-benzoquinol hydroxylase (EC 1.14.13.-)
S-Adenosyl-L-methionine + 2-Octaprenyl-3-methyl-5-hydroxy-6-methoxy-1,4-benzoquinone <=> S-Adenosyl-homocysteine + H+ + Ubiquinone-8 (rxn11946; conditional)
  requires: 3-demethylubiquinol 3-O-methyltransferase (EC 2.1.1.64)
2 H+ + Succinylbenzoate <=> H2O + Spirodilactone (rxn03754; gapfilling)
ATP + CoA + Succinylbenzoate => PPi + AMP + Succinylbenzoyl-CoA (rxn02831; conditional)
  requires: O-succinylbenzoic acid--CoA ligase (EC 6.2.1.26)
H+ + Succinylbenzoyl-CoA => H2O + 1,4-Dihydroxy-2-naphthoyl-CoA (rxn05024; conditional)
  requires: Naphthoate synthase (EC 4.1.3.36)
H2O + 1,4-Dihydroxy-2-naphthoyl-CoA => CoA + H+ + 1-4-Dihydroxy-2-naphthoate (rxn05023; conditional)
  requires: Menaquinone biosynthesis related protein, putative DHNA-CoA thioesterase
1-4-Dihydroxy-2-naphthoate + Phytyl diphosphate => CO2 + PPi + H+ + Demethylphylloquinone (rxn04673; conditional)
  requires: 1,4-dihydroxy-2-naphthoate octaprenyltransferase (EC 2.5.1.74)
S-Adenosyl-L-methionine + Demethylphylloquinone => S-Adenosyl-homocysteine + H+ + Vitamin K1 (rxn04674; conditional)
  requires: Ubiquinone/menaquinone biosynthesis methyltransferase UbiE (EC 2.1.1.-) OR 2-heptaprenyl-1,4-naphthoquinone methyltransferase (EC 2.1.1.163)
H2O + Oxidized dithiothreitol + Vitamin K1 <=> Dithiothreitol + Vitamin K1 oxide (rxn02509; conditional)
  requires: vitamin-K-epoxide reductase (warfarin-sensitive) (EC 1.1.4.1)
H2O + H+ + Vitamin K1 oxide + Gla protein <=> O2 + CO2 + Phytonadiol + Gla protein precursor (rxn12005; conditional)
NADH + H+ + Vitamin K1 => NAD + Phytonadiol (rxn36857; gapfilling)
H+ + Succinylbenzoyl-CoA <=> CoA + Spirodilactone (rxn03755; gapfilling)
S-Adenosyl-L-methionine + 3-Demethylubiquinone-9 <=> S-Adenosyl-homocysteine + Ubiquinone-9 (rxn05003; conditional)
CO2 + 2-Polyprenylphenol <=> H+ + 4-Hydroxy-3-polyprenylbenzoate (rxn11642; conditional)
O2 + 4-Hydroxy-3-polyprenylbenzoate => 3-Polyprenyl-4,5-dihydroxybenzoate (rxn15781; gapfilling)
2-Oxoglutarate + H+ + Isochorismate => CO2 + 2-Succinyl-5-enolpyruvyl-6-hydroxy-3-cyclohexene-1-carboxylate (rxn11702; conditional)
  requires: 2-succinyl-5-enolpyruvyl-6-hydroxy-3-cyclohexene-1-carboxylic-acid synthase (EC 2.2.1.9)
2-Succinyl-5-enolpyruvyl-6-hydroxy-3-cyclohexene-1-carboxylate => Pyruvate + SHCHC (rxn11703; conditional)
  requires: 2-succinyl-6-hydroxy-2,4-cyclohexadiene-1-carboxylate synthase (EC 4.2.99.20)
SHCHC => H2O + Succinylbenzoate (rxn02832; conditional)
  requires: O-succinylbenzoate synthase (EC 4.2.1.113)
H2O + Futalosine <=> HYXN + Dehypoxanthine futalosine (rxn14263; conditional)
Dehypoxanthine futalosine => 2 H+ + Cyclic de-hypoxanthine futalosine (rxn15754; conditional)
1,4-Dihydroxy-6-naphthoate => Cyclic de-hypoxanthine futalosine (rxn15755; gapfilling)
mql7 => 1,4-Dihydroxy-6-naphthoate (rxn15757; gapfilling)
O2 + 2-Polyprenyl-6-methoxyphenol => H2O + 2-Polyprenyl-6-methoxy-1,4-benzoquinone (rxn15782; conditional)
S-Adenosyl-L-methionine + 2-Polyprenyl-6-methoxy-1,4-benzoquinone => S-Adenosyl-homocysteine + H+ + 2-Polyprenyl-3-methyl-6-methoxy-1,4-benzoquinone (rxn15783; conditional)
NADPH + O2 + 2-Polyprenyl-3-methyl-6-methoxy-1,4-benzoquinone => H2O + NADP + 2-Polyprenyl-3-methyl-5-hydroxy-6-methoxy-1,4-benzoquinone (rxn15784; conditional)
S-Adenosyl-L-methionine + 2-Polyprenyl-3-methyl-5-hydroxy-6-methoxy-1,4-benzoquinone <=> S-Adenosyl-homocysteine + Q (rxn15785; conditional)
NADPH + O2 + H+ + Geranylhy droquinone => H2O + NADP + 3''-Hydroxy-geranylhydroquinone (rxn15912; conditional)
3''-Hydroxy-geranylhydroquinone => Deoxyshikonin (rxn15913; gapfilling)
Deoxyshikonin => Shikonin (rxn15914; gapfilling)
Geranylhy droquinone => Dihydroshikonofuran (rxn15915; gapfilling)
Dihydroshikonofuran <=> 2 H+ + Dihydroechinofuran (rxn15916; gapfilling)
O2 + CO2 + Menaquinol + Gla protein precursor => H2O + H+ + Gla protein + 2,3-Epoxymenaquinone (rxn16837; conditional)
H2O + 6-amino-6-deoxyfutalosine <=> Adenine + Dehypoxanthine futalosine (rxn22791; gapfilling)
H+ + 3-Octaprenyl-4-hydroxybenzoate => CO2 + 2-Octaprenylphenol (rxn03393; conditional)
  requires: 3-polyprenyl-4-hydroxybenzoate carboxy-lyase (EC 4.1.1.-) OR Hydroxyaromatic non-oxidative decarboxylase protein B (EC 4.1.1.-) OR 3-polyprenyl-4-hydroxybenzoate carboxy-lyase UbiX (EC 4.1.1.-)
NADPH + O2 + H+ + 2-Octaprenylphenol => H2O + NADP + 2-Octaprenyl-6-hydroxyphenol (rxn03394; conditional)
  requires: Ubiquinone biosynthesis monooxygenase UbiB
S-Adenosyl-L-methionine + 2-Octaprenyl-6-hydroxyphenol <=> S-Adenosyl-homocysteine + H+ + 2-Octaprenyl-6-methoxyphenol (rxn03395; conditional)
  requires: 3-demethylubiquinol 3-O-methyltransferase (EC 2.1.1.64)
4-Hydroxybenzoate + Farnesylfarnesylgeraniol => PPi + 3-Octaprenyl-4-hydroxybenzoate (rxn03893; conditional)
  requires: Para-hydroxybenzoate--polyprenyltransferase, mitochondrial precursor (EC 2.5.1.-) OR 4-hydroxybenzoate polyprenyltransferase (EC 2.5.1.39)
4-Hydroxybenzoate + all-trans-Hexaprenyl diphosphate <=> PPi + 3-Hexaprenyl-4-hydroxybenzoate (rxn03894; conditional)
4-Hydroxybenzoate + Solanesyl diphosphate <=> PPi + Nonaprenyl-4-hydroxybenzoate (rxn05034; conditional)
  requires: 4-hydroxybenzoate polyprenyltransferase (EC 2.5.1.39)
2-Methyl-6-phytylquinol <=> delta-Tocopherol (rxn07334; conditional)
S-Adenosyl-L-methionine + delta-Tocopherol <=> S-Adenosyl-homocysteine + H+ + beta-Tocopherol (rxn07335; conditional)
H2O + 4-(beta-D-Glucosyloxy)benzoate => D-Glucose + 4-Hydroxybenzoate (rxn15907; conditional)
H2O + 4-(beta-D-Glucosyloxy)benzoate => 4-Hydroxybenzoate + beta-D-Glucose (rxn15908; gapfilling)
H2O + 4-(beta-D-Glucosyloxy)benzoate => 4-Hydroxybenzoate + alpha-D-Glucose (rxn15909; gapfilling)
Dithiothreitol + 2,3-Epoxymenaquinone <=> H2O + Oxidized dithiothreitol + mql7 (rxn16838; conditional)